Reaction: (9Z,12Z,15Z)-hexadecatrienoyl-CoA = (9Z,12Z)-hexadecadienoyl-CoA
Not balanced or not checked.

The same reaction in each source database:
- ModelSEED: 16:2-delta9,12-CoA = 2 H+ + 16:3-delta9,12,15-CoA

Names: RXN-9617.c
EC numbers: 1.14.99.-
Source identifiers: ModelSEED rxn25704
MetaNetX MNXR177521
